ANXA2, annexin A2 (Homo sapiens)
================================

Lipid-related gene in the LIPID MAPS Proteome Database (LMP000625). Gene ID 302. UniProt P07355.

Synonyms: ANX2; ANX2L4; CAL1H; HEL-S-270; LIP2; LPC2; LPC2D; P36; PAP-IV
Map Location: 15q22.2
Summary: This gene encodes a member of the annexin family. Members of this calcium-dependent phospholipid-binding protein family play a role in the regulation of cellular growth and in signal transduction pathways. This protein functions as an autocrine factor which heightens osteoclast formation and bone resorption. This gene has three pseudogenes located on chromosomes 4, 9 and 10, respectively. Multiple alternatively spliced transcript variants encoding different isoforms have been found for this gene. [provided by RefSeq, Jul 2008]
Function: Calcium-regulated membrane-binding protein whose affinity for calcium is greatly enhanced by anionic phospholipids. It binds two calcium ions with high affinity. May be involved in heat-stress response.
Ptm: ISGylated.
Ptm: Phosphorylation of Tyr-24 enhances heat stress-induced translocation to the cell surface. {ECO
Similarity: Belongs to the annexin family.
Similarity: Contains 4 annexin repeats.
Subcellular Location: Secreted, extracellular space, extracellular matrix, basement membrane . Melanosome . Note=In the lamina beneath the plasma membrane. Identified by mass spectrometry in melanosome fractions from stage I to stage IV. Translocated from the cytoplasm to the cell surface through a Golgi-independent mechanism.
Subunit: Heterotetramer containing 2 light chains of S100A10/p11 and 2 heavy chains of ANXA2/p36. Interacts with ATP1B1 and DYSF (By similarity). Interacts with human cytomegalovirus (HCMV). Interacts with COCH. {ECO
Reactome pathways: Dissolution of Fibrin Clot; Hemostasis
GO function: S100 protein binding (IPI); calcium ion binding (IEA); calcium-dependent phospholipid binding (IDA); calcium-dependent protein binding (IPI); phosphatidylinositol-4,5-bisphosphate binding (IMP); phospholipase A2 inhibitor activity (IDA); poly(A) RNA binding (IDA)
GO process: angiogenesis (IEP); body fluid secretion (IEA); cellular response to acid chemical (IEA); collagen fibril organization (IEA); fibrinolysis (IEA); membrane budding (IMP); membrane raft assembly (IMP); negative regulation of catalytic activity (IDA); osteoclast development (IDA); positive regulation of binding (IEA); positive regulation of fibroblast proliferation (IEA); positive regulation of protein phosphorylation (IEA); positive regulation of vesicle fusion (IDA); protein heterotetramerization (IDA); protein targeting to plasma membrane (IEA)
GO component: Schmidt-Lanterman incisure (IEA); basement membrane (IEA); cell cortex (IEA); cell surface (IDA); early endosome (IEA); endosome (IDA); extracellular space (IDA); extracellular vesicular exosome (IDA); extrinsic component of plasma membrane (IEA); late endosome membrane (IDA); lipid particle (IDA); lysosomal membrane (IDA); macropinosome (IEA); membrane (IDA); midbody (IDA); myelin sheath adaxonal region (IEA); nucleus (IDA); perinuclear region of cytoplasm (IEA); plasma membrane (IDA); protein complex (IEA); ruffle (IEA); sarcolemma (IEA); vesicle (IDA)
Domains: Annexin; Annexin repeat, conserved site; Annexin, type II; Annexin_repeat